Left side:
- a uridine in RNA: GENERIC:12068; reactive part UMP residue (CHEBI:65315)
- S-adenosyl-L-methionine [S-adenosyl-L-methionine zwitterion]: CHEBI:59789; formula C15H23N6O5S, charge 1; SMILES C[S+](CC[C@H]([NH3+])C(=O)[O-])C[C@H]1O[C@@H](n2cnc3c(N)ncnc32)[C@H](O)[C@@H]1O
Right side:
- a 5-methyluridine in RNA: GENERIC:17794; reactive part 5-methyluridine 5'-phosphate residue (CHEBI:74447)
- S-adenosyl-L-homocysteine [S-adenosyl-L-homocysteine zwitterion]: CHEBI:57856; formula C14H20N6O5S, charge 0; SMILES Nc1ncnc2c1ncn2[C@@H]1O[C@H](CSCC[C@H]([NH3+])C(=O)[O-])[C@@H](O)[C@H]1O
- H(+) [hydron]: CHEBI:15378; formula H, charge 1; SMILES [H+]
Reaction SMILES (left to right): *O[C@H]1[C@@H](O)[C@H](N2C=CC(=O)NC2=O)O[C@@H]1COP(*)(=O)[O-].C[S+](CC[C@H]([NH3+])C(=O)[O-])C[C@H]1O[C@@H](N2C=NC3=C2N=CN=C3N)[C@H](O)[C@@H]1O>>*O[C@H]1[C@@H](O)[C@H](N2C=C(C)C(=O)NC2=O)O[C@@H]1COP(*)(=O)[O-].NC1=NC=NC2=C1N=CN2[C@@H]1O[C@H](CSCC[C@H]([NH3+])C(=O)[O-])[C@@H](O)[C@H]1O.[H+]
Status: approved, chemically balanced.

These participants make up RHEA:69867: a uridine in RNA + S-adenosyl-L-methionine = a 5-methyluridine in RNA + S-adenosyl-L-homocysteine + H(+)
Comment: Parent reaction
General form of 6 reaction(s):
- uridine(747) in 23S rRNA + S-adenosyl-L-methionine = 5-methyluridine(747) in 23S rRNA + S-adenosyl-L-homocysteine + H(+) (RHEA:42628)
- uridine(54) in tRNA + S-adenosyl-L-methionine = 5-methyluridine(54) in tRNA + S-adenosyl-L-homocysteine + H(+) (RHEA:42712)
- uridine(1939) in 23S rRNA + S-adenosyl-L-methionine = 5-methyluridine(1939) in 23S rRNA + S-adenosyl-L-homocysteine + H(+) (RHEA:42908)
- uridine(341) in tmRNA + S-adenosyl-L-methionine = 5-methyluridine(341) in tmRNA + S-adenosyl-L-homocysteine + H(+) (RHEA:43612)
- a uridine in 12S rRNA + S-adenosyl-L-methionine = a 5-methyluridine in 12S rRNA + S-adenosyl-L-homocysteine + H(+) (RHEA:69859)
- a uridine in mRNA + S-adenosyl-L-methionine = a 5-methyluridine in mRNA + S-adenosyl-L-homocysteine + H(+) (RHEA:69863)
